3 reactions in ModelSEED biochemistry, ordered through shared intermediates.

1. rxn41217 | unnamed reaction | 2 H+ + Siroheme <=> 2 CO2 + 12,18-didecarboxysiroheme | EC 4.1.1.111
2. rxn41877 | unnamed reaction | 2 S-Adenosyl-L-methionine + 2 Donor-H2 + 12,18-didecarboxysiroheme <=> 2 Acetate + 2 L-Methionine + 2 H+ + 2 5'-Deoxyadenosine + 2 Acceptor + Fe-coproporphyrin III
3. rxn44157 | unnamed reaction | 2 S-Adenosyl-L-methionine + Fe-coproporphyrin III => 2 CO2 + Heme + 2 L-Methionine + 2 5'-Deoxyadenosine | EC 1.3.98.M2

These steps belong to the MetaCyc pathway heme b biosynthesis III (from siroheme).
Classes: Heme b Biosynthesis; Heme Biosynthesis; Porphyrin Compound Biosynthesis; Cofactor, Prosthetic Group, Electron Carrier, and Vitamin Biosynthesis